SEED subsystem: Biotin biosynthesis

New simplified codes for the 100x100 species project only:

1 De novo biotin synthesis, no biotin uptake
2 De novo biotin synthesis, and biotin uptake
3 No de novo biotin biosynthesis. Only biotin uptake is present.
1X or 2X De novo biotin synthesis appears present but the actual branch is unclear (one or two enzymes among BioB, BioF, BioA, BioD might be missing).

-1 No biotin synthesis or salvage